Protein complexes predicted from mass spectrometry experiments, hu.MAP 3.0, confidence level 3 of 6 (1 is the highest)
Organism: Homo sapiens

Complex 07639.1: SCO2, TRMT2A, ZFYVE19, VPS4A
Complex 07640.1: TSPAN7, CAPN12, PLD5, ENGASE
Complex 07641.1: LONRF2, SNX22, SNX24
Complex 07642.1: RAC2, DOCK4, ELMO1, DOCK2, ELMO3, ELMO2
Complex 07643.1: FNTA, DGKZ, PTP4A1
Complex 07644.1: STRN, MAP4K4, STRN3, SLMAP, STRIP1, FILIP1, PGCKA1, MINK1, CTTNBP2, SIKE1, PDCD10, STRN4, FGFR1OP2, STK26, CTTNBP2NL, STRIP2, TRAF3IP3, MOB4, STK24
Complex 07645.1: NUP155, NUP210, AHCTF1, NDC1, SENP2, SMPD4, SENP1
Complex 07646.1: SULT2B1, PPL, GGCT, TYMP, EPPK1, TRIM29, S100A7A, EVPL
Complex 07647.1: MATN2, THBS4, ADSS1
Complex 07648.1: ZNRD2, TNK1, DUSP5, DNMBP, BBS10, SH3RF2, TANC1, PIF1, PLEK2, SMARCAL1
Complex 07649.1: SUMO3, SUMO2, UBE2I, SAE1, UBA2
Complex 07650.1: BPIFB2, ITLN2
Complex 07651.1: FABP7, ANXA9, CXADR, CAPN12, ENGASE, CLMN
Complex 07652.1: PNMA6A, ZCCHC12, PNMA8A, PNMA1, MOAP1
Complex 07653.1: NDUFB8, NDUFA10, NDUFB7, NDUFS1, NDUFA6, NDUFA9, TRMT2B
Complex 07655.1: KCNAB3, KCNAB2, KCNAB1
Complex 07656.1: ADAMTS12, USF2, SNRK
Complex 07657.1: TESPA1, ITPRID2, ITPR2, ITPR3, ITPR1, MTFR1, BOK, IRAG1
Complex 07658.1: IGFBP4, LONP2, FGFBP2
Complex 07659.1: PRPF40A, TRA2B, SRSF11, ARGLU1, SRRM2
Complex 07660.1: CRYZ, TARS2, IARS2
Complex 07661.1: ETF1, NCBP1, MKRN3, PABPC1L, GSPT2, PAIP2, MKRN2, PAIP1, MKRN1
Complex 07662.1: ZNF275, CNBP, TRIM56
Complex 07663.1: TLL1, BMP1
Complex 07664.1: GRAMD4, TBC1D15, ATF6B
Complex 07665.1: OLFM2, PDIA4, OS9, FKBP10, ERLEC1, SDF2, TXNDC16
Complex 07666.1: MYH9, MYH10
Complex 07667.1: KIF23, SHCBP1, CD2AP
Complex 07668.1: MPDU1, PDPN, EVA1A
Complex 07669.1: AXL, MST1R, TMTC2, PCDHB7
Complex 07670.1: EPPIN, UMPS, GCDH
Complex 07671.1: HNRNPCL1, HNRNPC, PABPC4L
Complex 07672.1: PFKL, SLC25A11, HSD17B12
Complex 07673.1: FAM13A, TYK2, PLEKHA5, TBCCD1
Complex 07674.1: EIF4A3, NKAPD1, MAGOHB, PNN, CCDC9
Complex 07675.1: AURKAIP1, DCAF1
Complex 07676.1: PRG2, PTGS1, PKD1, FOXF1, LRP8, B4GALNT3, ADAMTS14, Q9BXT5, MINPP1
Complex 07677.1: TRIM43, MTO1
Complex 07678.1: KIF18B, KIF18A, KIFBP, KIF15
Complex 07679.1: ESYT1, UGT1A7, UGT1A10, UGT1A8
